Target: CLDN23
Organism: Homo sapiens
Identifier: Q96B33
Protein name: Claudin-23

Regulation collected from pathway and interaction resources:
Transcription factors without a cited paper, each regulates transcription of CLDN23: E2F1 [PAZAR, RegNetwork, TRED, DoRothEA confidence A]; SOX8 [TFe, DoRothEA confidence A]

Intercellular roles and location: plasma membrane, tight junction, transmembrane